Defective ALG11 causes CDG-1p

Organism: Homo sapiens
Source: Reactome R-HSA-4551295

Parent pathway: Diseases associated with N-glycosylation of proteins

GDP-Man:Man(3)GlcNAc(2)-PP-Dol alpha-1,2-mannosyltransferase (ALG11) transfers the fourth and fifth mannoses (Man) to the N-glycan precursor in an alpha-1,2 orientation. These additions are the last two on the cytosolic side of the ER membrane before the N-glycan is flipped to the luminal side of the membrane. Recently discovered defects in ALG11 have been linked to congential disorder of glycosylation, type 1p (ALG11-CDG, CGD1p) (Rind et al. 2010, Thiel et al. 2012). The disease is a multi-system disorder characterised by under-glycosylated serum glycoproteins. Early-onset developmental retardation, dysmorphic features, hypotonia, coagulation disorders and immunodeficiency are reported features of this disorder (Rind et al. 2010, Thiel et al. 2012).
PMID: 22213132, 20080937

Steps:

Step 1: Defective ALG11 does not transfer Man to the N-glycan precursor
GDP-Man:Man(3)GlcNAc(2)-PP-Dol alpha-1,2-mannosyltransferase (ALG11) transfers the fourth and fifth mannoses (Man) to the N-glycan precursor in an alpha-1,2 orientation. These additions are the last two on the cytosolic side of the ER membrane before the N-glycan is flipped to the luminal side of the membrane. Recently discovered defects in ALG11 have been linked to congential disorder of glycosylation, type 1p (ALG11-CDG, CGD1p) (Rind et al. 2010, Thiel et al. 2012). The disease is a multi-system disorder characterised by under-glycosylated serum glycoproteins. Mutations causing ALG11-CDG include E398K, L381S, L86S, Q318P and Y279S (Rind et al. 2010, Thiel et al. 2012).
Failed reaction: it does not take place, and no products form. Normal inputs: (GlcNAc)2 (Man)3 (PP-Dol)1 [cytoplasmic side of endoplasmic reticulum membrane] + 2 GDP-Man [cytosol]
Defective catalyst: ALG11 mutants [endoplasmic reticulum membrane], lacking its normal alpha-1,2-mannosyltransferase activity (EC 2.4.1)
Where:
  (GlcNAc)2 (Man)3 (PP-Dol)1 = alpha-D-Man-(1->3)-[alpha-D-Man-(1->6)]-beta-D-Man-(1->4)-beta-D-GlcNAc-(1->4)-2-alpha-D-GlcNAc(PP-Dol)
  GDP-Man = GDP-alpha-D-mannose(2-)
  ALG11 mutants = any of ALG11 E398K, ALG11 L381S, ALG11 L86S, ALG11 Q318P, ALG11 Y279S
PMID: 22213132, 20080937

Members (1): ALG11